# Calcium-binding and coiled-coil domain-containing protein 1 (gene CALCOCO1, UniProt Q9P1Z2, HMDBP07503, locus 12q13.13); also called Calphoglin, Coiled-coil coactivator protein, Sarcoma antigen NY-SAR-3

Organism: Homo sapiens
Location: Nucleus; Cytoplasm
General function: Replication, recombination and repair
Specific function: Seems to enhance inorganic pyrphosphatase thus activating phosphogluomutase (PMG). Probably functions as component of the calphoglin complex, which is involved in linking cellular metabolism (phosphate and glucose metabolism) with other core functions including protein synthesis and degradation, calcium signaling and cell growth
Domains: CALCOCO1 (PF07888)

## Associated metabolites
Calcium

## References
PMID 14702039, PMID 15489334, PMID 11230166, PMID 12975309, PMID 15498874, PMID 10819331, PMID 12601173